NAD+ + Dihydro-lipoamide = NADH + Lipoamide ( Pyruvate metabolism )

Organism: Homo sapiens
Source: INOH (Pathway Commons 12) MI0022090

Steps:

Step 1. Oxidation/reduction
NADH + Lipoamide <=> Dihydro-lipoamide + NAD+
Location: cell
Catalysed by: DLD
Follows, from another pathway: Acetyl-CoA + Dihydro-lipoamide = CoA + 6-S-Acetyl-dihydro-lipoamide ( Pyruvate metabolism )

Members (1): DLD